Rifampicin sodium
KEGG drug D08479
Also called: Rifadine (TN)

[Properties]
* Formula: C43H58N4O12. Na
* Exact mass: 845.3949
* Mol weight: 845.93

[Efficacy]
* Antibacterial (tuberculostatic), RNA polymerase inhibitor

[Targets]
* DNA-directed RNA polymerase subunit beta

[Pathways of the targets]
* RNA polymerase (ko03020)

[Interactions]
* CYP induction: CYP3A4
* Transporter induction: ABCB1
* Enzyme induction: UGT
* Transporter inhibition: SLCO1B1, SLCO1B3

[Class]
* Antibacterial
* DG01966  Antitubercular
* DG01598  Rifamycin antibiotic
* Metabolizing enzyme inducer
* DG02853  CYP3A/CYP3A4 inducer
* DG01635  CYP3A4 inducer
* DG03195  UGT inducer
* Transporter inhibitor
* DG02865  SLCO1B1 inhibitor
* DG02907  SLCO1B3 inhibitor
* Transporter inducer
* DG01893  ABCB1 inducer

[Classification]
* Anatomical Therapeutic Chemical (ATC) classification > J ANTIINFECTIVES FOR SYSTEMIC USE > J04 ANTIMYCOBACTERIALS > J04A DRUGS FOR TREATMENT OF TUBERCULOSIS > J04AB Antibiotics > J04AB02 Rifampicin
* Drug groups > Antibacterial > DG01966  Antitubercular > DG01598  Rifamycin antibiotic > DG00639  Rifampicin
* Drug groups > Metabolizing enzyme inducer > DG02853  CYP3A/CYP3A4 inducer > DG01635  CYP3A4 inducer > DG00639  Rifampicin
* Drug groups > Metabolizing enzyme inducer > DG03195  UGT inducer > DG00639  Rifampicin
* Drug groups > Transporter inhibitor > DG02865  SLCO1B1 inhibitor > DG00639  Rifampicin
* Drug groups > Transporter inhibitor > DG02907  SLCO1B3 inhibitor > DG00639  Rifampicin
* Drug groups > Transporter inducer > DG01893  ABCB1 inducer > DG00639  Rifampicin
* Antimicrobials > Antibacterials > Nucleic acid synthesis inhibitor > Rifamycin
* Drug metabolizing enzymes and transporters [br08309.html] > Drug metabolizing enzymes
* Drug metabolizing enzymes and transporters [br08309.html] > Drug transporters

[Comment]
* Semisynthetic analog of Rifamycin
* ATC code: J04AB02
* Chemical structure group: DG00639
* Product (DG00639): D00211<JP/US>

[Cross-references]
* CAS: 38776-75-9
* PubChem: 96025165
* LigandBox: D08479
